Dikicioglu2018 - Genome-scale metabolic model of Saccharomyces cerevisiae including comprehensive iron metabolism network (BioModels MODEL1709260000): Transport reactions (part 3 of 8)
Organism: Saccharomyces cerevisiae S288C
1308 reactions and 234 genes.
The model assigns no subsystems; reactions are grouped by the KEGG pathway of their KEGG reaction, so a group may be only a fragment of its pathway.

- ATP [cytoplasm] + H2O [cytoplasm] + lauroyl-CoA [cytoplasm] → ADP [cytoplasm] + phosphate [cytoplasm] + H+ [cytoplasm] + lauroyl-CoA [peroxisome]. fatty acyl-CoA transport via ABC system (C12:0), encoded by PXA2 [YKL188C] and PXA1 [YPL147W]. PMID 17010456.
- ATP [cytoplasm] + H2O [cytoplasm] + myristoyl-CoA [cytoplasm] → ADP [cytoplasm] + phosphate [cytoplasm] + H+ [cytoplasm] + myristoyl-CoA [peroxisome]. fatty acyl-CoA transport via ABC system (C14:0), encoded by PXA2 [YKL188C] and PXA1 [YPL147W]. PMID 17010456.
- ATP [cytoplasm] + H2O [cytoplasm] + palmitoyl-CoA [cytoplasm] → ADP [cytoplasm] + phosphate [cytoplasm] + H+ [cytoplasm] + palmitoyl-CoA [peroxisome]. fatty acyl-CoA transport via ABC system (C16:0), encoded by PXA2 [YKL188C] and PXA1 [YPL147W]. PMID 17010456.
- ATP [cytoplasm] + H2O [cytoplasm] + palmitoleoyl-CoA [cytoplasm] → ADP [cytoplasm] + phosphate [cytoplasm] + H+ [cytoplasm] + palmitoleoyl-CoA [peroxisome]. fatty acyl-CoA transport via ABC system (C16:1), encoded by PXA2 [YKL188C] and PXA1 [YPL147W]. PMID 17010456.
- ATP [cytoplasm] + H2O [cytoplasm] + stearoyl-CoA [cytoplasm] → ADP [cytoplasm] + phosphate [cytoplasm] + H+ [cytoplasm] + stearoyl-CoA [peroxisome]. fatty acyl-CoA transport via ABC system (C18:0), encoded by PXA2 [YKL188C] and PXA1 [YPL147W]. PMID 17010456.
- ATP [cytoplasm] + H2O [cytoplasm] + oleoyl-CoA [cytoplasm] → ADP [cytoplasm] + phosphate [cytoplasm] + H+ [cytoplasm] + oleoyl-CoA [peroxisome]. fatty acyl-CoA transport via ABC system (C18:1), encoded by PXA2 [YKL188C] and PXA1 [YPL147W]. PMID 17010456.
- Fe4S4 for other apoproteins [mitochondrion] + ATP [mitochondrion] → Fe4S4 for non-mitochondrial apoproteins [cytoplasm] + ADP [cytoplasm] + phosphate [cytoplasm]. transport of Fe-S cluster into cytoplasm, encoded by ATM1 [YMR301C] and ERV1 [YGR029W]. PMID 23615440.
- Fe4S4 for non-mitochondrial apoproteins [cytoplasm] + ATP [cytoplasm] → Fe4S4 for non-mitochondrial apoproteins [nucleus] + phosphate [nucleus] + ADP [nucleus]. transport of Fe-S cluster into nucleus, no gene assigned. PMID 15728363.
- Fe4S4 for non-mitochondrial apoproteins [nucleus] + 2e-14 Fe4S4 for non-mitochondrial holoproteins [cytoplasm] → Fe4S4 intermediate for non-mitochondrial apoproteins [nucleus] + 2e-14 Fe4S4 for non-mitochondrial holoproteins [cytoplasm]. formation of intermediary Fe-S cluster, encoded by CFD1 [YIL003W] and NBP35 [YGL091C] and DRE2 [YKR071C] and TAH18 [YPR048W] and (GRX3 [YDR098C] or GRX4 [YER174C]). PMID 23615440.
- Fe4S4 intermediate for non-mitochondrial apoproteins [nucleus] + 2e-14 Fe4S4 for non-mitochondrial holoproteins [cytoplasm] → Fe4S4 for non-mitochondrial holoproteins [nucleus] + 2e-14 Fe4S4 for non-mitochondrial holoproteins [cytoplasm]. protein maturation by Fe-S cluster transfer, encoded by (CIA1 [YDR267C] or CIA2 [YHR122W]) and MET18 [YIL128W] and NAR1 [YNL240C]. PMID 23615440.
- AS [mitochondrion] → AS [cytoplasm]. translocation of Fe depletion signal into cytoplasm, encoded by ATM1 [YMR301C]. PMID 18366324.
- AS [cytoplasm] → AS [nucleus]. translocation of Fe depletion signal into nucleus, encoded by PSE1 [YMR308C] and (GRX3 [YDR098C] or GRX4 [YER174C]). PMID 18366324.
- AS [nucleus] → AS [cell envelope]. translocation of Fe depletion signal into cell envelope, encoded by (AFT1 [YGL071W] or AFT2 [YPL202C]) and (MSN5 [YDR335W]). PMID 18366324.
- ironIII [cell envelope] + AS [cell envelope] → ironIII [cytoplasm] + PS [cytoplasm]. high affinity ironIII transmembrane permease, encoded by FTR1 [YER145C]. PMID 8599111.
- ironIII [cytoplasm] → ironIII [vacuole]. vacuolar ironII/manganeseII transporter, encoded by CCC1 [YLR220W]. PMID 11390404.
- ironIII [vacuole] → ironIII [cytoplasm]. vacuolar ironIII permease, encoded by FTH1 [YBR207W]. PMID 10608875.
- PS [cytoplasm] → PS [mitochondrion]. presence of Fe signal entering mitochondrion, no gene assigned.
- coprogenFeIII [extracellular] + AS [cell envelope] → coprogenFeIII [cytoplasm] + PS [cytoplasm]. high affinity xenosiderophore transport, encoded by ARN1 [YHL040C] or SIT1 [YEL065W]. PMID 18680426.
- ferrichromeFeIII [extracellular] + AS [cell envelope] → ferrichromeFeIII [cytoplasm] + PS [cytoplasm]. high affinity xenosiderophore transport, encoded by ARN1 [YHL040C] or SIT1 [YEL065W]. PMID 18680426.
- TAFCFeIII [extracellular] + AS [cell envelope] → TAFCFeIII [cytoplasm] + PS [cytoplasm]. high affinity xenosiderophore transport, encoded by ARN2 [YHL047C]. PMID 18680426.
- enterobactinFeIII [extracellular] + AS [cell envelope] → enterobactinFeIII [cytoplasm] + PS [cytoplasm]. high affinity xenosiderophore transport, encoded by ENB1 [YOL158C]. PMID 18680426.
- ferrioxamineBFeII [extracellular] + AS [cell envelope] → ferrioxamineBFeII [cytoplasm] + PS [cytoplasm]. high affinity xenosiderophore transport, encoded by SIT1 [YEL065W]. PMID 18680426.
- oxygen [cell envelope] ⇌ oxygen [cytoplasm]. O2 diffusion, no gene assigned.
- (1->3)-beta-D-glucan [cell envelope] ⇌ (1->3)-beta-D-glucan [cytoplasm]. (1->3)-beta-D-glucan transport, no gene assigned.
- myo-inositol 1,3,4,5,6-pentakisphosphate [cytoplasm] ⇌ myo-inositol 1,3,4,5,6-pentakisphosphate [nucleus]. 1D-myo-inositol 1,3,4,5,6-pentakisphosphate diffusion, no gene assigned.
- 1D-myo-inositol 1-phosphate [endoplasmic reticulum] ⇌ 1D-myo-inositol 1-phosphate [cytoplasm]. 1D-myo-inositol 1-phosphate transport, no gene assigned.
- 7-phospho-2-dehydro-3-deoxy-D-arabino-heptonic acid [cytoplasm] ⇌ 7-phospho-2-dehydro-3-deoxy-D-arabino-heptonic acid [mitochondrion]. 2-dehydro-3-deoxy-D-arabino-heptonate7-phohsphate transport, no gene assigned.
- 2-dehydropantoate [cytoplasm] ⇌ 2-dehydropantoate [mitochondrion]. 2-dehydropantoate transport, no gene assigned.
- 2-isopropylmalate [cytoplasm] ⇌ 2-isopropylmalate [extracellular]. 2-isopropylmalate transport, no gene assigned.
- 2-isopropylmalate [cytoplasm] ⇌ 2-isopropylmalate [mitochondrion]. 2-isopropylmalate transport, no gene assigned.
- 2-methylbutanol [cytoplasm] ⇌ 2-methylbutanol [extracellular]. 2-methyl-1-butanol transport, no gene assigned.
- 2-methylbutanol [cytoplasm] ⇌ 2-methylbutanol [mitochondrion]. 2-methyl-1-butanol transport, no gene assigned.
- 2-methylbutanal [cytoplasm] ⇌ 2-methylbutanal [extracellular]. 2-methylbutanal transport, no gene assigned.
- 2-methylbutanal [cytoplasm] ⇌ 2-methylbutanal [mitochondrion]. 2-methylbutanal transport, no gene assigned.
- isobutyraldehyde [cytoplasm] ⇌ isobutyraldehyde [extracellular]. 2-methylpropanal transport, no gene assigned.
- isobutyraldehyde [cytoplasm] ⇌ isobutyraldehyde [mitochondrion]. 2-methylpropanal transport, no gene assigned.
- 2-oxobutanoate [cytoplasm] ⇌ 2-oxobutanoate [mitochondrion]. 2-oxobutanoate transporter, no gene assigned.
- 2-phenylethanol [extracellular] ⇌ 2-phenylethanol [cytoplasm]. 2-phenylethanol transport, no gene assigned.
- 2-phenylethanol [mitochondrion] ⇌ 2-phenylethanol [cytoplasm]. 2-phenylethanol transport, no gene assigned.
- (2S)-2-isopropyl-3-oxosuccinate [cytoplasm] ⇌ (2S)-2-isopropyl-3-oxosuccinate [mitochondrion]. 3-carboxy-4-methyl-2-oxopentanoate transport, no gene assigned.
- (S)-3-methyl-2-oxopentanoate [extracellular] ⇌ (S)-3-methyl-2-oxopentanoate [cytoplasm]. 3-methyl-oxopentanoate trasport, no gene assigned.
- (S)-3-methyl-2-oxopentanoate [cytoplasm] ⇌ (S)-3-methyl-2-oxopentanoate [mitochondrion]. 3-methyl-2-oxopentanoate transport, no gene assigned.
- 3-methylbutanal [cytoplasm] ⇌ 3-methylbutanal [extracellular]. 3-methylbutanal transport, no gene assigned.
- 3-methylbutanal [cytoplasm] ⇌ 3-methylbutanal [mitochondrion]. 3-methylbutanal transport, no gene assigned.
- 3-hexaprenyl-4-hydroxybenzoic acid [cytoplasm] ⇌ 3-hexaprenyl-4-hydroxybenzoic acid [mitochondrion]. 3-octaprenyl-4-hydroxybenzoate transport, no gene assigned.
- 4-aminobenzoate [cytoplasm] ⇌ 4-aminobenzoate [extracellular]. 4-aminobenzoate transport, no gene assigned.
- 4-aminobenzoate [cytoplasm] ⇌ 4-aminobenzoate [mitochondrion]. 4-aminobenzoate transport, no gene assigned.
- 4-hydroxy-2-oxoglutarate [cytoplasm] ⇌ 4-hydroxy-2-oxoglutarate [mitochondrion]. 4-hydroxy-2-oxoglutarate transport, no gene assigned.
- 4-hydroxy-2-oxoglutarate [cytoplasm] ⇌ 4-hydroxy-2-oxoglutarate [peroxisome]. 4-hydroxy-2-oxoglutarate transport, no gene assigned.
- 4-hydroxybenzoate [cytoplasm] ⇌ 4-hydroxybenzoate [mitochondrion]. 4-hydroxybenzoate transport, no gene assigned.
- 5-aminolevulinate [cytoplasm] ⇌ 5-aminolevulinate [mitochondrion]. mitochondrial 5-aminolevulinate transport, no gene assigned.
- 7,8-diaminononanoate [extracellular] ⇌ 7,8-diaminononanoate [cytoplasm]. 7,8-diaminononanoate transport, no gene assigned.
- acetaldehyde [mitochondrion] ⇌ acetaldehyde [cytoplasm]. acetaldehyde transport, no gene assigned.
- acetaldehyde [extracellular] ⇌ acetaldehyde [cytoplasm]. acetaldehyde transport, no gene assigned.
- acetate [cytoplasm] ⇌ acetate [nucleus]. acetate transport, no gene assigned.
- acetyl-CoA [cytoplasm] ⇌ acetyl-CoA [nucleus]. acetyl-CoA transport, no gene assigned.
- O-acetylcarnitine [peroxisome] → O-acetylcarnitine [cytoplasm]. acetylcarnitine transport, no gene assigned.
- ADP [cytoplasm] ⇌ ADP [nucleus]. ADP transport, no gene assigned.
- ADP [cytoplasm] ⇌ ADP [endoplasmic reticulum]. ADP transport, no gene assigned.
- AMP [nucleus] ⇌ AMP [cytoplasm]. AMP transport, no gene assigned.
- ATP [cytoplasm] ⇌ ATP [nucleus]. ATP diffusion, no gene assigned.
- ATP [cytoplasm] ⇌ ATP [endoplasmic reticulum]. ATP transport, no gene assigned.
- bicarbonate [cytoplasm] ⇌ bicarbonate [nucleus]. bicarbonate transport, no gene assigned.
- CDP [cytoplasm] ⇌ CDP [nucleus]. CDP transport, no gene assigned.
- ceramide-1 (C24) [Golgi] ⇌ ceramide-1 (C24) [endoplasmic reticulum]. ceramide transport, no gene assigned.
- ceramide-2 (C24) [Golgi] ⇌ ceramide-2 (C24) [endoplasmic reticulum]. ceramide transport, no gene assigned.
- ceramide-4 (C24) [Golgi] ⇌ ceramide-4 (C24) [endoplasmic reticulum]. ceramide transport, no gene assigned.
- ceramide-1 (C26) [Golgi] ⇌ ceramide-1 (C26) [endoplasmic reticulum]. ceramide transport, no gene assigned.
- ceramide-2 (C26) [Golgi] ⇌ ceramide-2 (C26) [endoplasmic reticulum]. ceramide transport, no gene assigned.
- ceramide-4 (C26) [Golgi] ⇌ ceramide-4 (C26) [endoplasmic reticulum]. ceramide transport, no gene assigned.
- citrate [extracellular] ⇌ citrate [cytoplasm]. citrate transport, no gene assigned.
- 2-oxoglutarate [cytoplasm] + citrate [mitochondrion] ⇌ 2-oxoglutarate [mitochondrion] + citrate [cytoplasm]. AKG transporter, mitochonrial, encoded by YHM2 [YMR241W]. PMID 20371607.
- 2-oxoglutarate [cytoplasm] + 2-oxoadipic acid [mitochondrion] ⇌ 2-oxoglutarate [mitochondrion] + 2-oxoadipic acid [cytoplasm]. 2-oxoadipate and 2-oxoglutarate transport, encoded by ODC2 [YOR222W] or ODC1 [YPL134C]. PMID 16844075, 11013234.
- (S)-malate [cytoplasm] + 2-oxoglutarate [mitochondrion] → (S)-malate [mitochondrion] + 2-oxoglutarate [cytoplasm]. oxoglutarate/malate exchange, encoded by ODC2 [YOR222W] or ODC1 [YPL134C]. PMID 16844075.
- (S)-malate [mitochondrion] + citrate [cytoplasm] ⇌ (S)-malate [cytoplasm] + citrate [mitochondrion]. citrate transport, encoded by CTP1 [YBR291C].
- (S)-malate [cytoplasm] + phosphate [mitochondrion] → (S)-malate [mitochondrion] + phosphate [cytoplasm]. malate transport, encoded by DIC1 [YLR348C].
- (S)-malate [extracellular] + 2-oxoglutarate [cytoplasm] ⇌ (S)-malate [cytoplasm] + 2-oxoglutarate [extracellular]. alpha-ketoglutarate/malate transporter, no gene assigned.
- (S)-malate [cytoplasm] + citrate [peroxisome] ⇌ (S)-malate [peroxisome] + citrate [cytoplasm]. citrate/malate antiport, no gene assigned.
- (S)-malate [peroxisome] + oxaloacetate [cytoplasm] ⇌ (S)-malate [cytoplasm] + oxaloacetate [peroxisome]. malate/oxaloacetate shuttle, no gene assigned.
- (S)-malate [extracellular] ⇌ (S)-malate [cytoplasm]. L-malate transport, no gene assigned.
- citrate [cytoplasm] + phosphoenolpyruvate [mitochondrion] ⇌ citrate [mitochondrion] + phosphoenolpyruvate [cytoplasm]. citrate transport, encoded by CTP1 [YBR291C].
- citrate [cytoplasm] + isocitrate [mitochondrion] ⇌ citrate [mitochondrion] + isocitrate [cytoplasm]. citrate transport, encoded by CTP1 [YBR291C].
- citrate [cytoplasm] + isocitrate [peroxisome] ⇌ citrate [peroxisome] + isocitrate [cytoplasm]. citrate/isocitrate antiport, no gene assigned.
- 2-oxoglutarate [extracellular] ⇌ 2-oxoglutarate [cytoplasm]. 2-oxoglutarate transport, no gene assigned.
- 2-oxoglutarate [cytoplasm] ⇌ 2-oxoglutarate [nucleus]. 2-oxoglutarate transport, no gene assigned.
- 2-oxoglutarate [cytoplasm] ⇌ 2-oxoglutarate [peroxisome]. AKG transporter, peroxisome, no gene assigned.
- carbon dioxide [cytoplasm] ⇌ carbon dioxide [endoplasmic reticulum]. CO2 transport, no gene assigned.
- carbon dioxide [nucleus] ⇌ carbon dioxide [cytoplasm]. CO2 transport, no gene assigned.
- carbon dioxide [cytoplasm] ⇌ carbon dioxide [peroxisome]. CO2 transport, no gene assigned.
- carbon dioxide [cytoplasm] ⇌ carbon dioxide [mitochondrion]. CO2 transport, no gene assigned.
- carbon dioxide [cytoplasm] ⇌ carbon dioxide [extracellular]. CO2 transport, no gene assigned.
- coenzyme A [cytoplasm] ⇌ coenzyme A [endoplasmic reticulum]. coenzyme A transport, no gene assigned.
- coenzyme A [cytoplasm] ⇌ coenzyme A [nucleus]. coenzyme A transport, no gene assigned.
- coenzyme A [peroxisome] ⇌ coenzyme A [cytoplasm]. coenzyme A transport, no gene assigned.
- complex sphingolipid [Golgi] ⇌ complex sphingolipid [cytoplasm]. complex sphingolipid transport, no gene assigned.
- D-arabinose [extracellular] ⇌ D-arabinose [cytoplasm]. D-arabinose transport, no gene assigned.
- D-erythrose 4-phosphate [cytoplasm] ⇌ D-erythrose 4-phosphate [mitochondrion]. D-erythrose 4-phosphate transport, no gene assigned.
- alpha-D-glucosamine 6-phosphate [extracellular] ⇌ alpha-D-glucosamine 6-phosphate [cytoplasm]. D-glucosamine 6-phosphate uniport, no gene assigned.
- D-glucitol [extracellular] ⇌ D-glucitol [cytoplasm]. D-sorbitol transport, no gene assigned.
- D-xylose [extracellular] ⇌ D-xylose [cytoplasm]. D-xylose transport, no gene assigned.
- dADP [cytoplasm] ⇌ dADP [nucleus]. dADP transport, no gene assigned.
- dCDP [cytoplasm] ⇌ dCDP [nucleus]. dCDP transport, no gene assigned.
- deamido-NAD(+) [cytoplasm] ⇌ deamido-NAD(+) [nucleus]. deamino-NAD+ diffusion, no gene assigned.
- 2'-deoxyadenosine [extracellular] → 2'-deoxyadenosine [cytoplasm]. deoxyadenosine transport, no gene assigned.
- deoxycytidine [extracellular] → deoxycytidine [cytoplasm]. deoxycytidine transport, no gene assigned.
- 2'-deoxyguanosine [extracellular] → 2'-deoxyguanosine [cytoplasm]. deoxyguanosine transport, no gene assigned.
- 2'-deoxyinosine [extracellular] → 2'-deoxyinosine [cytoplasm]. deoxyinosine transport, no gene assigned.
- 2'-deoxyuridine [extracellular] → 2'-deoxyuridine [cytoplasm]. deoxyuridine transport, no gene assigned.
- dGDP [cytoplasm] ⇌ dGDP [nucleus]. dGDP transport, no gene assigned.
- 7,8-dihydroneopterin [cytoplasm] ⇌ 7,8-dihydroneopterin [mitochondrion]. dhnpt transport, no gene assigned.
- dihydrofolic acid [cytoplasm] ⇌ dihydrofolic acid [mitochondrion]. dihydrofolate transport, no gene assigned.
- 7,8-dihydropteroate [cytoplasm] ⇌ 7,8-dihydropteroate [mitochondrion]. dihydropteroate transport, no gene assigned.
- dihydroxyacetone phosphate [mitochondrion] ⇌ dihydroxyacetone phosphate [cytoplasm]. dihydroxyacetone phosphate transport, no gene assigned. PMID 22672422.
- dihydroxyacetone phosphate [cytoplasm] ⇌ dihydroxyacetone phosphate [endoplasmic reticulum membrane]. dihydroxyacetone phosphate transport, cytoplasm-ER membrane, no gene assigned.
- dihydroxyacetone phosphate [cytoplasm] ⇌ dihydroxyacetone phosphate [lipid particle]. dihydroxyacetone phosphate transport, cytoplasm-lipid particle, no gene assigned.
- diphosphate [cytoplasm] ⇌ diphosphate [peroxisome]. diphosphate transport, no gene assigned.
- dolichyl phosphate [cytoplasm] ⇌ dolichyl phosphate [endoplasmic reticulum]. dolichol phosphate transport, no gene assigned.
- dTTP [extracellular] ⇌ dTTP [cytoplasm]. dTTP uniport, no gene assigned.
- dUDP [cytoplasm] ⇌ dUDP [nucleus]. dUDP diffusion, no gene assigned.
- dUMP [cytoplasm] ⇌ dUMP [nucleus]. dUMP transport, no gene assigned.
- ethanol [cytoplasm] ⇌ ethanol [extracellular]. ethanol transport, no gene assigned.
- ethanol [cytoplasm] ⇌ ethanol [mitochondrion]. ethanol transport, mitochondrial, no gene assigned.
- farnesyl diphosphate [cytoplasm] ⇌ farnesyl diphosphate [mitochondrion]. farnesyl diphosphate transport, no gene assigned.
- myristate [extracellular] ⇌ myristate [cytoplasm]. myristate (n-C14:0) transport, no gene assigned.
- myristate [cytoplasm] ⇌ myristate [peroxisome]. fatty acid transport, no gene assigned.
- myristate [cytoplasm] ⇌ myristate [endoplasmic reticulum membrane]. myristate transport, cytoplasm-ER membrane, no gene assigned.
- myristate [endoplasmic reticulum membrane] ⇌ myristate [lipid particle]. myristate transport, ER membrane-lipid particle, no gene assigned.
- formate [mitochondrion] → formate [cytoplasm]. formate transport, no gene assigned.
- formate [extracellular] ⇌ formate [cytoplasm]. formate transport, no gene assigned.
- fumarate [extracellular] ⇌ fumarate [cytoplasm]. formate transport, no gene assigned.
- GDP [Golgi] ⇌ GDP [cytoplasm]. GDP transport, no gene assigned.
- GDP [cytoplasm] ⇌ GDP [nucleus]. GDP transport, no gene assigned.
- glycerol 3-phosphate [cytoplasm] ⇌ glycerol 3-phosphate [mitochondrion]. glycerol-3-phosphate shuttle, no gene assigned. PMID 22672422.
- glycerol 3-phosphate [mitochondrion] ⇌ glycerol 3-phosphate [mitochondrial membrane]. glycerol 3-phosphate transport, mitochondrion-mitochondrial membrane, no gene assigned.
- glycolaldehyde [extracellular] ⇌ glycolaldehyde [cytoplasm]. glycoaldehyde transport, no gene assigned.
- glycolaldehyde [cytoplasm] ⇌ glycolaldehyde [mitochondrion]. glycoaldehyde transport, no gene assigned.
- glyoxylate [cytoplasm] ⇌ glyoxylate [extracellular]. glyoxylate transport, no gene assigned.
- glyoxylate [cytoplasm] ⇌ glyoxylate [peroxisome]. glyoxylate transport, no gene assigned.
- guanosine [extracellular] → guanosine [cytoplasm]. guanosine transport, no gene assigned.
- guanosine [cytoplasm] → guanosine [mitochondrion]. guanosine transport, no gene assigned.
- H+ [extracellular] ⇌ H+ [cytoplasm]. H+ diffusion, no gene assigned.
- H+ [cytoplasm] ⇌ H+ [endoplasmic reticulum]. H+ diffusion, no gene assigned.
- H+ [cytoplasm] ⇌ H+ [Golgi]. H+ diffusion, no gene assigned.
- H+ [cytoplasm] ⇌ H+ [lipid particle]. H+ diffusion, no gene assigned.
- H+ [cytoplasm] ⇌ H+ [nucleus]. H+ diffusion, no gene assigned.
- H+ [cytoplasm] ⇌ H+ [peroxisome]. H+ diffusion, no gene assigned.
- H+ [cytoplasm] ⇌ H+ [vacuole]. H+ diffusion, no gene assigned.
- palmitate [extracellular] ⇌ palmitate [cytoplasm]. hexadecanoate (n-C16:0) transport, no gene assigned.
- palmitate [cytoplasm] ⇌ palmitate [peroxisome]. fatty acid transport, no gene assigned.
- palmitate [cytoplasm] ⇌ palmitate [endoplasmic reticulum membrane]. palmitate transport, cytoplasm-ER membrane, no gene assigned.
- palmitate [cytoplasm] ⇌ palmitate [lipid particle]. hexadecanoate (n-C16:0) transport, cytoplasm-lipid particle, no gene assigned.
- palmitate [cell envelope] ⇌ palmitate [cytoplasm]. palmitate transport, cell envelope-cytoplasm, no gene assigned.
- palmitate [mitochondrial membrane] ⇌ palmitate [cytoplasm]. palmitate transport, mitochondrial membrane-cytoplasm, no gene assigned.
- palmitoleate [extracellular] ⇌ palmitoleate [cytoplasm]. hexadecenoate (n-C16:1) transport, no gene assigned.
- palmitoleate [cytoplasm] ⇌ palmitoleate [peroxisome]. fatty acid transport, no gene assigned.
- palmitoleate [cytoplasm] ⇌ palmitoleate [endoplasmic reticulum membrane]. palmitoleate transport, cytoplasm-ER membrane, no gene assigned.
- palmitoleate [cytoplasm] ⇌ palmitoleate [lipid particle]. hexadecenoate (n-C16:1) transport, cytoplasm-lipid particle, no gene assigned.
- palmitoleate [cell envelope] ⇌ palmitoleate [cytoplasm]. palmitoleate transport, cell envelope-cytoplasm, no gene assigned.
- hydrogen peroxide [cytoplasm] ⇌ hydrogen peroxide [nucleus]. hydrogen peroxide transport, no gene assigned.
- 3-hydroxy-3-methylglutaryl-CoA [cytoplasm] ⇌ 3-hydroxy-3-methylglutaryl-CoA [mitochondrion]. hydroxymethylglutaryl-CoA transport, no gene assigned.
- hypoxanthine [extracellular] ⇌ hypoxanthine [cytoplasm]. hypoxanthine transport, no gene assigned.
- indol-3-ylacetaldehyde [cytoplasm] ⇌ indol-3-ylacetaldehyde [mitochondrion]. indole-3-acetaldehyde transport, no gene assigned.
- indol-3-ylacetaldehyde [cytoplasm] ⇌ indol-3-ylacetaldehyde [extracellular]. indole-3-acetaldehyde transport, no gene assigned.
- indole-3-acetate [cytoplasm] ⇌ indole-3-acetate [mitochondrion]. indole-3-acetate transport, no gene assigned.
- inosine [extracellular] → inosine [cytoplasm]. inosine transport, no gene assigned.
- myo-inositol hexakisphosphate [cytoplasm] ⇌ myo-inositol hexakisphosphate [nucleus]. inositol hexakisphosphate transport, no gene assigned.
- isoamylol [cytoplasm] ⇌ isoamylol [extracellular]. isoamyl alcohol transport, no gene assigned.
- isoamylol [cytoplasm] ⇌ isoamylol [mitochondrion]. isoamyl alcohol transport, no gene assigned.
- isobutanol [cytoplasm] ⇌ isobutanol [extracellular]. isobutyl alcohol transport, no gene assigned.
- isobutanol [cytoplasm] ⇌ isobutanol [mitochondrion]. isobutyl alcohol transport, no gene assigned.
- L-alanine [mitochondrion] → L-alanine [cytoplasm]. L-alanine transport, no gene assigned.
- L-arabinitol [extracellular] ⇌ L-arabinitol [cytoplasm]. L-arabinitol transport, no gene assigned.
- L-arabinose [extracellular] ⇌ L-arabinose [cytoplasm]. L-arabinoase transport, no gene assigned.
- (R)-carnitine [mitochondrion] → (R)-carnitine [cytoplasm]. L-carnitine transport, no gene assigned.
- erythro-4-hydroxy-L-glutamic acid [cytoplasm] ⇌ erythro-4-hydroxy-L-glutamic acid [mitochondrion]. L-erythro-4-hydroxyglutamate transport, no gene assigned.
- erythro-4-hydroxy-L-glutamic acid [cytoplasm] ⇌ erythro-4-hydroxy-L-glutamic acid [peroxisome]. L-erythro-4-hydroxyglutamate transport, no gene assigned.
- L-homoserine [extracellular] ⇌ L-homoserine [cytoplasm]. L-homoserine transport, no gene assigned.
- L-isoleucine [mitochondrion] → L-isoleucine [cytoplasm]. L-isoleucine transport, no gene assigned.
- L-glucitol [extracellular] ⇌ L-glucitol [cytoplasm]. L-sorbitol transport, no gene assigned.
- L-sorbose [extracellular] ⇌ L-sorbose [cytoplasm]. L-sorbose transport, no gene assigned.
- mannan [cytoplasm] ⇌ mannan [endoplasmic reticulum]. mannan transport, no gene assigned.
- L-methionine [mitochondrion] → L-methionine [cytoplasm]. methionine transport, no gene assigned.
- mannosylinositol phosphorylceramide A (C24) [Golgi] ⇌ mannosylinositol phosphorylceramide A (C24) [endoplasmic reticulum]. MIPC transport, no gene assigned.
- mannosylinositol phosphorylceramide B (C24) [Golgi] ⇌ mannosylinositol phosphorylceramide B (C24) [endoplasmic reticulum]. MIPC transport, no gene assigned.
- mannosylinositol phosphorylceramide B' (C24) [Golgi] ⇌ mannosylinositol phosphorylceramide B' (C24) [endoplasmic reticulum]. MIPC transport, no gene assigned.
- mannosylinositol phosphorylceramide C (C24) [Golgi] ⇌ mannosylinositol phosphorylceramide C (C24) [endoplasmic reticulum]. MIPC transport, no gene assigned.
- mannosylinositol phosphorylceramide D (C24) [Golgi] ⇌ mannosylinositol phosphorylceramide D (C24) [endoplasmic reticulum]. MIPC transport, no gene assigned.
- mannosylinositol phosphorylceramide A (C26) [Golgi] ⇌ mannosylinositol phosphorylceramide A (C26) [endoplasmic reticulum]. MIPC transport, no gene assigned.
- mannosylinositol phosphorylceramide B (C26) [Golgi] ⇌ mannosylinositol phosphorylceramide B (C26) [endoplasmic reticulum]. MIPC transport, no gene assigned.
- mannosylinositol phosphorylceramide B' (C26) [Golgi] ⇌ mannosylinositol phosphorylceramide B' (C26) [endoplasmic reticulum]. MIPC transport, no gene assigned.
- mannosylinositol phosphorylceramide C (C26) [Golgi] ⇌ mannosylinositol phosphorylceramide C (C26) [endoplasmic reticulum]. MIPC transport, no gene assigned.
- mannosylinositol phosphorylceramide D (C26) [Golgi] ⇌ mannosylinositol phosphorylceramide D (C26) [endoplasmic reticulum]. MIPC transport, no gene assigned.
- NADP(+) [cytoplasm] ⇌ NADP(+) [endoplasmic reticulum]. NADP(+) transport, no gene assigned.
- NADPH [cytoplasm] ⇌ NADPH [endoplasmic reticulum]. NADPH transport, no gene assigned.
- ammonium [cytoplasm] ⇌ ammonium [mitochondrion]. NH3 transport, no gene assigned.
- nicotinamide [cytoplasm] ⇌ nicotinamide [nucleus]. nicotinamide diffusion, no gene assigned.
- NMN [extracellular] → NMN [cytoplasm]. NMN transport, no gene assigned.
- NMN [cytoplasm] ⇌ NMN [nucleus]. NMN transport, no gene assigned.
- NMN [cytoplasm] ⇌ NMN [peroxisome]. NMN transport, no gene assigned.
- oxygen [cytoplasm] ⇌ oxygen [endoplasmic reticulum]. O2 transport, no gene assigned.
- oxygen [cytoplasm] ⇌ oxygen [mitochondrion]. O2 transport, no gene assigned.
- oxygen [extracellular] ⇌ oxygen [cytoplasm]. O2 transport, no gene assigned.
- oxygen [cytoplasm] ⇌ oxygen [peroxisome]. O2 transport, no gene assigned.
- stearate [extracellular] ⇌ stearate [cytoplasm]. octadecanoate (n-C18:0) transport, no gene assigned.
- stearate [cytoplasm] ⇌ stearate [peroxisome]. octadecanoate (n-C18:0) transport, no gene assigned. PMID 8993619.
- stearate [cytoplasm] ⇌ stearate [endoplasmic reticulum membrane]. stearate transport, cytoplasm-ER membrane, no gene assigned.
- stearate [cytoplasm] ⇌ stearate [lipid particle]. octadecanoate (n-C18:0) transport, cytoplasm-lipid particle, no gene assigned.
- stearate [cell envelope] ⇌ stearate [cytoplasm]. stearate transport, cell envelope-cytoplasm, no gene assigned.
- stearate [mitochondrial membrane] ⇌ stearate [cytoplasm]. stearate transport, mitochondrial membrane-cytoplasm, no gene assigned.
- oxaloacetate [cytoplasm] ⇌ oxaloacetate [extracellular]. oxaloacetate transport, no gene assigned.
- glutathione disulfide [extracellular] → glutathione disulfide [cytoplasm]. oxidized glutathione uniport, no gene assigned.
- TRX1 disulphide [cytoplasm] ⇌ TRX1 disulphide [peroxisome]. oxidized thioredoxin transport, no gene assigned.
- palmitoyl-CoA [cytoplasm] ⇌ palmitoyl-CoA [endoplasmic reticulum]. palmitoyl-CoA transport, no gene assigned.
- pantetheine 4'-phosphate [cytoplasm] ⇌ pantetheine 4'-phosphate [mitochondrion]. panthetheine 4'-phosphate transport, no gene assigned.
- adenosine 3',5'-bismonophosphate [extracellular] ⇌ adenosine 3',5'-bismonophosphate [cytoplasm]. PAP uniport, no gene assigned.
- adenosine 3',5'-bismonophosphate [cytoplasm] ⇌ adenosine 3',5'-bismonophosphate [mitochondrion]. adenosine 3',5'-bisphosphate transport, no gene assigned.
- phenylacetaldehyde [cytoplasm] ⇌ phenylacetaldehyde [extracellular]. phenylacetaldehyde transport, no gene assigned.
- phenylacetaldehyde [cytoplasm] ⇌ phenylacetaldehyde [mitochondrion]. phenylacetaldehyde transport, no gene assigned.
- phosphate [cytoplasm] ⇌ phosphate [vacuole]. phosphate transport, no gene assigned.
- protoporphyrinogen [cytoplasm] ⇌ protoporphyrinogen [mitochondrion]. protoporphyrinogen IX transport, no gene assigned.
- PRPP [cytoplasm] ⇌ PRPP [mitochondrion]. PRPP transport, no gene assigned.
- diphosphate [cytoplasm] ⇌ diphosphate [mitochondrion]. pyrophosphate transport, no gene assigned.
- quinolinate [cytoplasm] ⇌ quinolinate [mitochondrion]. quinolinate transport, no gene assigned.
- TRX1 [cytoplasm] ⇌ TRX1 [peroxisome]. reduced thioredoxin transport, no gene assigned.
- riboflavin [extracellular] → riboflavin [cytoplasm]. riboflavin transport, no gene assigned.
- riboflavin [cytoplasm] → riboflavin [mitochondrion]. riboflavin transport, no gene assigned.
- D-ribose [extracellular] → D-ribose [cytoplasm]. ribose transporter, no gene assigned.
- S-adenosyl-L-homocysteine [cytoplasm] ⇌ S-adenosyl-L-homocysteine [mitochondrion]. S-adenosyl-L-homocysteine transport, no gene assigned.
- squalene [cytoplasm] ⇌ squalene [endoplasmic reticulum]. squalene transport, no gene assigned.
- (S)-2,3-epoxysqualene [endoplasmic reticulum] ⇌ (S)-2,3-epoxysqualene [cytoplasm]. squalene-2,3-epoxide transport, no gene assigned.
- succinate [extracellular] ⇌ succinate [cytoplasm]. succinate transport, no gene assigned.
- phosphate [mitochondrion] + succinate [cytoplasm] → phosphate [cytoplasm] + succinate [mitochondrion]. succinate transport, encoded by DIC1 [YLR348C].
- fumarate [mitochondrion] + succinate [cytoplasm] → fumarate [cytoplasm] + succinate [mitochondrion]. succinate-fumarate transport, encoded by SFC1 [YJR095W]. PMID 9395087.